mTOR as a potential treatment target for epilepsy
mTOR as a potential treatment target for epilepsy. Michael Wong. Future Neurol. 2012 Sep 1;7(5):537-545. PMC3632418, Figure 1

The mTOR is a serine–threonine protein kinase, which forms two complexes, rapamycin-sensitive mTORC1 and relatively rapamycin-insensitive mTORC2 (not shown). mTORC1 stimulates downstream signaling mechanisms involved in ribosomal biogenesis (S6K and ribosomal S6) and protein translation (4E-BP1 and eIF4E). Primarily through regulation of protein synthesis, the mTOR pathway modulates a variety of important physiological functions, such as cell growth and proliferation, metabolism and brain-specific processes. By similar mechanisms, the mTOR pathway may influence epileptogenesis under pathological conditions (e.g., synaptic reorganization, ion channel expression and neuronal death). In turn, the mTOR pathway may be activated or inhibited by various physiological or pathological stimuli via various upstream signaling pathways and intermediary proteins (TSC1, TSC2 and Rheb). Genetic mutations in different elements of these upstream pathways (TSC1, TSC2, PTEN and STRADα) have been identified that cause hyperactivation of the mTOR pathway and may lead to various disease phenotypes, including epilepsy. Adapted with permission from [].

Candidate Homo sapiens genes, from OCR of the figure and alias matching: STRADA, PTEN, TSC1, TSC2, RHEB, EIF4E
